BE 2254
Mus musculus, Comparative Toxicogenomics Database, MeSH C010652

BE 2254 results in increased activity of protein:
- Taar1 (PMID 19725810)

Interactions in context:
- [BE 2254 results in increased activity of TAAR1 protein] which results in increased abundance of Cyclic AMP (PMID 19725810)
